KRINKE_SA-TREATMENT_DN
Arabidopsis thaliana, PlantGSEA

Most repressed genes after SA treatment, ranked by decreasing degree of repression (Table 2 PubmedID:17496105)

Collection: Literature

Genes (25):
- AT2G28790 (Pathogenesis-related thaumatin superfamily protein)
- AT2G41820 (Leucine-rich repeat protein kinase family protein)
- AT4G34950 (Major facilitator superfamily protein)
- AT1G29980 (choice-of-anchor C domain protein, putative (Protein of unknown function, DUF642))
- AT1G04680 (Pectin lyase-like superfamily protein)
- sks5 (SKU5 similar 5)
- AT2G30780 (Tetratricopeptide repeat (TPR)-like superfamily protein)
- GH9C2 (glycosyl hydrolase 9C2)
- AT4G33625 (vacuole protein)
- sks4 (SKU5 similar 4)
- EXPA6 (expansin A6)
- AT3G61820 (Eukaryotic aspartyl protease family protein)
- TUB8 (tubulin beta 8)
- XTH19 (xyloglucan endotransglucosylase/hydrolase 19)
- EXL3 (EXORDIUM like 3)
- AT4G03620 (myosin heavy chain-like protein)
- EXL5 (EXORDIUM like 5)
- OCT1 (organic cation/carnitine transporter1)
- AT4G24780 (Pectin lyase-like superfamily protein)
- FLA2 (FASCICLIN-like arabinogalactan 2)
- SKU5 (Cupredoxin superfamily protein)
- EXPB3 (expansin B3)
- ENODL17 (early nodulin-like protein 17)
- AT4G27720 (Major facilitator superfamily protein)
- ANT (Integrase-type DNA-binding superfamily protein)
